Organism: Homo sapiens
Category: Drug Action

Compounds and other labels in the diagram
Bacitracin

Pathway: Bacitracin Drug Metabolism Action Pathway (PW144740)